RHEA:77311: N(omega),N(omega)-dimethyl-L-arginine + glyoxylate = 5-(3,3-dimethylguanidino)-2-oxopentanoate + glycine

Left side:
- N(omega),N(omega)-dimethyl-L-arginine [Nω,Nω-dimethyl-L-argininium(1+)]: CHEBI:58326; formula C8H19N4O2, charge 1; SMILES CN(C)C(=[NH2+])NCCC[C@H]([NH3+])C(=O)[O-]
- glyoxylate: CHEBI:36655; formula C2HO3, charge -1; SMILES O=CC(=O)[O-]
Right side:
- 5-(3,3-dimethylguanidino)-2-oxopentanoate: CHEBI:197301; formula C8H15N3O3, charge 0; SMILES CN(C)C(=[NH2+])NCCCC(=O)C(=O)[O-]
- glycine [glycine zwitterion]: CHEBI:57305; formula C2H5NO2, charge 0; SMILES [NH3+]CC(=O)[O-]
Reaction SMILES (left to right): CN(C)C(=[NH2+])NCCC[C@H]([NH3+])C(=O)[O-].[H]C(=O)C(=O)[O-]>>CN(C)C(=[NH2+])NCCCC(=O)C(=O)[O-].[NH3+]CC(=O)[O-]
Status: approved, chemically balanced.

Enzymes curated in Swiss-Prot (5 proteins, 5 organisms):
- Rattus norvegicus (Rat): Agxt2, Alanine--glyoxylate aminotransferase 2, mitochondrial (Q64565; experimental; PMID:2123486)
- Bos taurus (Bovine): AGXT2, Alanine--glyoxylate aminotransferase 2, mitochondrial (Q17QF0; by similarity)
- Homo sapiens (Human): AGXT2, Alanine--glyoxylate aminotransferase 2, mitochondrial (Q9BYV1; by similarity)
- Mus musculus (Mouse): Agxt2, Alanine--glyoxylate aminotransferase 2, mitochondrial (Q3UEG6; by similarity)
- Pongo abelii (Sumatran orangutan) (Pongo pygmaeus abelii): AGXT2, Alanine--glyoxylate aminotransferase 2, mitochondrial (Q5RFA3; by similarity)

Literature: PMID:2123486
